Pathway figure: Schematic illustration of a proposed pathway induced by IL-1B
Paper: Common and Distinct Pathways for Cellular Activities in FGF-2 Signaling Induced by IL-1β in Corneal Endothelial Cells. Jeong Goo Lee, et al. Invest Ophthalmol Vis Sci. ;50(5):2067-2076. PMC2672966, Figure 9
Automatic matches of the figure's words to Homo sapiens gene names (unchecked): MAPK12, MAPK3, MAPK13, MAPK1, FGF2, MAPK14, MAPK11, IL1B

Caption: Schematic illustration of a proposed pathway induced by IL-1β. FGF-2 induced by IL-1β through PI 3-kinase and p38 increases cell migration and proliferation in CECs.
